EC 1.3.1.67: cis-1,2-dihydroxy-4-methylcyclohexa-3,5-diene-1-carboxylate dehydrogenase (BRENDA)
Reaction: cis-1,2-dihydroxy-4-methylcyclohexa-3,5-diene-1-carboxylate + NAD(P)+ = 4-methylcatechol + NAD(P)H + CO2
Class: Oxidoreductases > Acting on the CH-CH group of donors > With NAD+ or NADP+ as acceptor
Synonyms: 1,2-dihydroxy-3,5-cyclohexadiene-1-carboxylate dehydrogenase, 1,2-dihydroxycyclohexa-3,5-diene carboxylate dehydrogenase, cis p-toluate diol dehydrogenase, dihydroxycyclohexadienecarboxylate dehydrogenase
KEGG pathways: Microbial metabolism in diverse environments

Protein in Pseudomonas putida: harboring TOL plasmid [Whited 1986]
Reaction and mechanism in Pseudomonas putida: cis-1,2-dihydroxy-4-methylcyclohexa-3,5-diene-1-carboxylate + NAD(P)+ = 4-methylcatechol + NAD(P)H + H+ + CO2 (enzyme utilizes NAD+ but not NAD(P)) [Whited 1986]
Natural substrates and products in Pseudomonas putida: carboxylic acid diol + NAD+ -> catechol + NADH [Whited 1986]; cis-1,2-dihydroxy-4-methylcyclohexa-3,5-diene-1-carboxylate + NAD+ -> 4-methylcatechol + NADH + H+ + CO2 (no activity observed when cis-p-toluene dihydrodiol, cis-naphthalenedihydrodiol, or the methyl ester of cis-p-toluate diol used as a substrate) [Whited 1986]; cis-p-toluate diol + NAD+ -> 4-methylcatechol + NADH + H+ + CO2 (metabolism of toluene) [Whited 1986]
Substrates and products in Pseudomonas putida: 1,2-dihydroxycyclohexa-3,5-diene 1-carboxylate + NAD+ -> catechol + NADH [Whited 1986]; cis-1,2-dihydroxy-4-methylcyclohexa-3,5-diene-1-carboxylate + NAD+ -> 4-methylcatechol + NADH + H+ + CO2 [Whited 1986]; cis-p-toluate diol + NAD+ -> 4-methylcatechol + NADH + H+ + CO2 [Whited 1986]
Cofactors in Pseudomonas putida: NADH [Whited 1986]
Specific activity in Pseudomonas putida: 0.067 µmol/min/mg (with plasmid pDTG501 and carbon source p-toluate) [Whited 1986]
Molecular weight in Pseudomonas putida: 96000 Da (gel filtration) [Whited 1986]
Purification in Pseudomonas putida: French press, DEAE-cellulose column, dialysis, Red A column, ultrafiltration, purified 38fold [Whited 1986]

Protein in Pseudomonas putida BG1: harboring TOL plasmid [Whited 1986]
Natural substrates and products in Pseudomonas putida BG1: cis-1,2-dihydroxy-4-methylcyclohexa-3,5-diene-1-carboxylate + NAD+ -> 4-methylcatechol + NADH + H+ + CO2 (no activity observed when cis-p-toluene dihydrodiol, cis-naphthalenedihydrodiol, or the methyl ester of cis-p-toluate diol used as a substrate) [Whited 1986]; cis-p-toluate diol + NAD+ -> 4-methylcatechol + NADH + H+ + CO2 (metabolism of toluene) [Whited 1986]
Substrates and products in Pseudomonas putida BG1: 1,2-dihydroxycyclohexa-3,5-diene 1-carboxylate + NAD+ -> catechol + NADH [Whited 1986]; cis-1,2-dihydroxy-4-methylcyclohexa-3,5-diene-1-carboxylate + NAD+ -> 4-methylcatechol + NADH + H+ + CO2 [Whited 1986]; cis-p-toluate diol + NAD+ -> 4-methylcatechol + NADH + H+ + CO2 [Whited 1986]

References:
[Whited 1986] Whited, M.G.; McCombie, W.R. Identification of cis-diols as intermediates in the oxidation of aromatic acids by a strain of Pseudomonas putida that contains a TOL plasmid (1986), J. Bacteriol., 166, 1028-1039.